Mouse Ap3b1 Hps1 PMID:30786955
GO-CAM causal activity model. Organism: Mus musculus.
Gene products: Ap3b1, Hps1

Activities:
1. activity of Ap3b1 [PMID 30786955]
   is causally upstream of or within intracellular zinc ion homeostasis [PMID 30786955]
2. activity of Ap3b1 [PMID 30786955]
   is causally upstream of or within spermatogenesis [PMID 30786955]
3. activity of Ap3b1 [PMID 30786955]
   is causally upstream of or within single fertilization [PMID 30786955]
4. activity of Ap3b1 [PMID 30786955]
   is causally upstream of or within lysosome organization [PMID 30786955]
5. activity of Hps1 [PMID 30786955]
   is causally upstream of or within lysosome organization [PMID 30786955]
6. activity of Hps1 [PMID 30786955]
   is causally upstream of or within intracellular zinc ion homeostasis [PMID 30786955]
7. activity of Hps1 [PMID 30786955]
   is causally upstream of or within spermatogenesis [PMID 30786955]
8. activity of Hps1 [PMID 30786955]
   is causally upstream of or within single fertilization [PMID 30786955]